Curated chemical-gene interactions, Comparative Toxicogenomics Database
Organism: Exorista sorbillans

The compound results in decreased activity of protein:
- ACHE (PMID 20797321)

Interactions in context:
- ACHE protein mutant form affects the susceptibility to the compound (PMID 20797321)

Compound: Chlorpyrifos (MeSH D004390)
